Pathway figure: Hypersensitivity reactions to small molecule drugs
Paper: Hypersensitivity reactions to small molecule drugs. Jiayin Han, et al. Front Immunol. 2022;13:1016730. PMC9684170, F3
Text mining of the figure suggests these Homo sapiens genes: C3, C1R, C1S, C2, STAT3, C4B, MRGPRX2, CS, C6, C7, C9

Caption: The mechanisms involved in non-allergic hypersensitivity reactions to small molecule drugs. (A) Direct activation of mast cells. (B) Activation of complement. (C) Inhibition of cyclooxygenases. (D) Elevation of bradykinin. (E) Activation of the RhoA/ROCK signaling pathway. ER, endoplasmic reticulum; MRGPRX2, Mas-related G protein-coupled receptor X2; PLCγ, phospholipase C gamma; IP3, inositol triphosphate; IP3R, inositol triphosphate receptor; PKC, protein kinase C; P38, p38(MAPK) pathway; MAC, membrane attack complex; 12-/15-/5-HETEs, 12-/15-/5-hydroxy eicosatetraenoic acids; 12-/15-/5-HPETE, 12-/15-/5-hydroperoxyeicosatetraenoic acid; LTA4/LTB4/LTC4/LTD4/LTE4, leukotriene A4/B4/C4/D4/E4; PGG2/PGI2/PGE2/PGE2a/PGD2, prostaglandin G2/I2/E2/E2a/D2; TXA2, thromboxane A2; BKR-2, bradykinin receptor type 2; JAK, Janus-activated kinase; STAT3, signal transducer and activator of transcription 3; DAG, diacylglycerol; eNOS, endothelial nitric oxide synthase; NO, nitric oxide; PLA2, phospholipase A2; PGs, prostaglandins; LTs, leukotrienes; GDP-Rho A, an inactive GDP-bound Ras homolog family member A; GTP-Rho A, an active GTP-bound Ras homolog family member A; ROCK, Rho-associated kinase; MLC, myosin light chain; p-MLC, phospho-myosin light chain; MLCP, myosin light chain phosphatase.
